A human disease entry

Genes:
* SLC25A15 (solute carrier family 25 member 15)

This disease is Hyperornithinemia-hyperammonemia-homocitrullinuria syndrome.
KEGG disease H01268
Also called: HHH syndrome
Category: Inherited metabolic disorder

Hyperornithinemia-hyperammonemia-homocitrullinuria (HHH) syndrome is a rare autosomal recessive disorder, characterized by mental retardation, progressive spastic paraparesis, seizures, and myoclonus epilepsy. This disease varies widely in its severity and age of onset. The HHH syndrome is thought to be caused by the defective activities of the mitochondrial carrier responsible for transporting ornithine from the cytoplasm into the inner mitochondrial membrane. Mutations in the SLC25A15 gene, that encodes the mitochondrial ornithine transporter have been shown to be correlated with the HHH syndrome.

Parent group:
* Primary hyperammonemia (Urea cycle disorders)

Classification:
* Human diseases in ICD-11 classification > 05 Endocrine, nutritional or metabolic diseases > Metabolic disorders > Inborn errors of metabolism > 5C50  Inborn errors of amino acid or other organic acid metabolism

Cross-references:
* ICD-11: 5C50.AY
* MeSH: C538380
* OMIM: 238970

References:
* Wang JF and Chou KC. Insights into the mutation-induced HHH syndrome from modeling human mitochondrial ornithine transporter-1. PLoS One 7:e31048 (2012) doi:10.1371/journal.pone.0031048
* Camacho J and Rioseco-Camacho N. Hyperornithinemia-Hyperammonemia-Homocitrullinuria Syndrome GeneReviews (1993)
